MNXR163120: reaction in the MetaNetX namespace

Reaction: Myristoyl-[acp] (MNXM1093406) + NADP(+) (MNXM5) = Trans tetradec-2-enoyl-[acp] (MNXM1094328) + NADPH (MNXM738702)
Not balanced or not checked.
Compounds:
- Myristoyl-[acp] (MNXM1093406; biggM:myrstacp)
- NADP(+) (MNXM5; chebi:58349), C21H25N7O17P3, charge -3, SMILES NC(=O)C1=CC=C[N+]([C@@H]2O[C@H](COP(=O)([O-])OP(=O)([O-])OC[C@H]3O[C@@H](N4C=NC5=C4N=CN=C5N)[C@H](OP(=O)([O-])[O-])[C@@H]3O)[C@@H](O)[C@H]2O)=C1
- Trans tetradec-2-enoyl-[acp] (MNXM1094328; biggM:ttetdec2enoylacp)
- NADPH (MNXM738702; chebi:57783), C21H26N7O17P3, charge -4, SMILES NC(=O)C1=CN([C@@H]2O[C@H](COP(=O)([O-])OP(=O)([O-])OC[C@H]3O[C@@H](N4C=NC5=C4N=CN=C5N)[C@H](OP(=O)([O-])[O-])[C@@H]3O)[C@@H](O)[C@H]2O)C=CC1

The same reaction in each source database:
- BiGG TTMR1: Nicotinamide adenine dinucleotide phosphate + Myristoyl-[acp] = H+ + Nicotinamide adenine dinucleotide phosphate - reduced + Trans tetradec-2-enoyl-[acp]
